Complex: COP9 signalosome complex
Organism: Saccharomyces cerevisiae S288C
Complex Portal accession: CPX-1894
Also called: COP9/signalosome; CSN complex

Essential regulator of the ubiquitin (Ubl) conjugation pathway by mediating the deneddylation of the cullin subunits of SCF-type E3 ligase complexes. Plays a role in the regulation of the mating pheromone response.

Properties: CSN4 and CSN6 appear to be required for stabilizing and converting CSN5 into its active state, via rearrangement within CSN5 to open the NEDD8 binding pocket. Full enzymatic activity in vitro requires the complete set of subunits.

Gene Ontology: regulation of protein neddylation (GO:2000434); deNEDDylase activity (GO:0019784); nucleus (GO:0005634); COP9 signalosome (GO:0008180); response to pheromone triggering conjugation with cellular fusion (GO:0000749)

Components:
- zinc(2+) (CHEBI:29105)
- PCI8 (Cop9 signalosome complex subunit 11, UniProt P40512)
- CSN12 (Cop9 signalosome complex subunit 12, UniProt P47130)
- CSN9 (COP9 signalosome complex subunit 9, UniProt Q03981)
- CSI1 (Cop9 signalosome-interactor 1, UniProt Q04368)
- RRI2 (COP9 signalosome complex subunit 10, UniProt Q12348)
- RRI1 (COP9 signalosome complex subunit 5, UniProt Q12468)

Evidence: physical interaction evidence used in manual assertion (ECO:0000353); intact:EBI-816044